Pathway: peptidoglycan biosynthesis
Organism: Xanthomonas campestris pv. campestris (strain ATCC 33913 / DSM 3586 / NCPPB 528 / LMG 568 / P 25)

Class: Cell wall biogenesis

Member: D-alanine--D-alanine ligase A, gene ddlA (XCC0222), UniProt Q8PDW3, EC 6.3.2.4
  2 D-alanine + ATP = D-alanyl-D-alanine + ADP + phosphate + H(+) [RHEA:11224]
  Cofactors: Mg(2+), Mn(2+)
  Location: Cytoplasm
  Evidence for the pathway: by sequence model
Member: D-alanine--D-alanine ligase B, gene ddlB (XCC0727), UniProt Q8PCJ8, EC 6.3.2.4
  2 D-alanine + ATP = D-alanyl-D-alanine + ADP + phosphate + H(+) [RHEA:11224]
  Cofactors: Mg(2+), Mn(2+)
  Location: Cytoplasm
  Function: Cell wall formation.
  Evidence for the pathway: by sequence model
Member: Phospho-N-acetylmuramoyl-pentapeptide-transferase, gene mraY (XCC0723), UniProt Q8PCK2, EC 2.7.8.13
  UDP-N-acetyl-alpha-D-muramoyl-L-alanyl-gamma-D-glutamyl-meso-2,6-diaminopimeloyl-D-alanyl-D-alanine + di-trans,octa-cis-undecaprenyl phosphate = di-trans,octa-cis-undecaprenyl diphospho-N-acetyl-alpha-D-muramoyl-L-alanyl-D-glutamyl-meso-2,6-diaminopimeloyl-D-alanyl-D-alanine + UMP [RHEA:28386]
  Cofactors: Mg(2+)
  Location: Cell inner membrane; Multi-pass membrane protein
  Evidence for the pathway: by sequence model
Member: Biosynthetic peptidoglycan transglycosylase, gene mtgA (XCC2864), UniProt Q8P6V1, EC 2.4.99.28
  [GlcNAc-(1->4)-Mur2Ac(oyl-L-Ala-gamma-D-Glu-L-Lys-D-Ala-D-Ala)](n)-di-trans,octa-cis-undecaprenyl diphosphate + beta-D-GlcNAc-(1->4)-Mur2Ac(oyl-L-Ala-gamma-D-Glu-L-Lys-D-Ala-D-Ala)-di-trans,octa-cis-undecaprenyl diphosphate = [GlcNAc-(1->4)-Mur2Ac(oyl-L-Ala-gamma-D-Glu-L-Lys-D-Ala-D-Ala)](n+1)-di-trans,octa-cis-undecaprenyl diphosphate + di-trans,octa-cis-undecaprenyl diphosphate + H(+) [RHEA:23708]
  Location: Cell inner membrane; Single-pass membrane protein
  Function: Peptidoglycan polymerase that catalyzes glycan chain elongation from lipid-linked precursors.
  Evidence for the pathway: by sequence model
Member: UDP-N-acetylglucosamine 1-carboxyvinyltransferase, gene murA (XCC2795), UniProt Q8P719, EC 2.5.1.7
  phosphoenolpyruvate + UDP-N-acetyl-alpha-D-glucosamine = UDP-N-acetyl-3-O-(1-carboxyvinyl)-alpha-D-glucosamine + phosphate [RHEA:18681]
  Location: Cytoplasm
  Function: Cell wall formation. Adds enolpyruvyl to UDP-N-acetylglucosamine.
  Evidence for the pathway: by sequence model
Member: UDP-N-acetylenolpyruvoylglucosamine reductase, gene murB (XCC1787), UniProt Q8P9R1, EC 1.3.1.98
  UDP-N-acetyl-alpha-D-muramate + NADP(+) = UDP-N-acetyl-3-O-(1-carboxyvinyl)-alpha-D-glucosamine + NADPH + H(+) [RHEA:12248]
  Cofactors: FAD
  Location: Cytoplasm
  Evidence for the pathway: by sequence model
Member: UDP-N-acetylmuramate--L-alanine ligase, gene murC (XCC0726), UniProt Q8PCJ9, EC 6.3.2.8
  UDP-N-acetyl-alpha-D-muramate + L-alanine + ATP = UDP-N-acetyl-alpha-D-muramoyl-L-alanine + ADP + phosphate + H(+) [RHEA:23372]
  Location: Cytoplasm
  Evidence for the pathway: by sequence model
Member: UDP-N-acetylmuramoyl-L-alanine--L-glutamate ligase, gene murD2 (XCC2738), UniProt Q8P775, EC 6.3.2.53
  UDP-N-acetyl-alpha-D-muramoyl-L-alanine + L-glutamate + ATP = UDP-N-acetyl-alpha-D-muramoyl-L-alanyl-L-glutamate + ADP + phosphate + H(+) [RHEA:58816]
  Location: Cytoplasm
  Evidence for the pathway: by sequence model
Member: UDP-N-acetylmuramoyl-L-alanyl-D-glutamate--2,6-diaminopimelate ligase, gene murE (XCC0721), UniProt Q8PCK4, EC 6.3.2.13
  UDP-N-acetyl-alpha-D-muramoyl-L-alanyl-D-glutamate + meso-2,6-diaminopimelate + ATP = UDP-N-acetyl-alpha-D-muramoyl-L-alanyl-gamma-D-glutamyl-meso-2,6-diaminopimelate + ADP + phosphate + H(+) [RHEA:23676]
  Cofactors: Mg(2+)
  Location: Cytoplasm
  Function: Catalyzes the addition of meso-diaminopimelic acid to the nucleotide precursor UDP-N-acetylmuramoyl-L-alanyl-D-glutamate (UMAG) in the biosynthesis of bacterial cell-wall peptidoglycan.
  Evidence for the pathway: by sequence model
Member: UDP-N-acetylglucosamine--N-acetylmuramyl-(pentapeptide) pyrophosphoryl-undecaprenol N-acetylglucosamine transferase, gene murG (XCC0725), UniProt Q8PCK0, EC 2.4.1.227
  di-trans,octa-cis-undecaprenyl diphospho-N-acetyl-alpha-D-muramoyl-L-alanyl-D-glutamyl-meso-2,6-diaminopimeloyl-D-alanyl-D-alanine + UDP-N-acetyl-alpha-D-glucosamine = di-trans,octa-cis-undecaprenyl diphospho-[N-acetyl-alpha-D-glucosaminyl-(1->4)]-N-acetyl-alpha-D-muramoyl-L-alanyl-D-glutamyl-meso-2,6-diaminopimeloyl-D-alanyl-D-alanine + UDP + H(+) [RHEA:31227]
  Location: Cell inner membrane; Peripheral membrane protein; Cytoplasmic side
  Evidence for the pathway: by sequence model
